# Zuranolone (JAN/USAN/INN)
KEGG drug D11793
Also called: Zurzuvae (TN)

## Properties
  Formula: C25H35N3O2
  Exact mass: 409.2729
  Mol weight: 409.56

## Efficacy
  Antidepressant, Antiepileptic

## Pathways of the targets
  Neuroactive ligand-receptor interaction (hsa04080)
  Neuroactive ligand signaling (hsa04082)
  Serotonergic synapse (hsa04726)
  GABAergic synapse (hsa04727)

## Metabolism
  Enzyme: CYP3A4

## Interactions
  DDI search

## Class
  Metabolizing enzyme substrate
  DG01633  CYP3A/CYP3A4 substrate
  DG02913  CYP3A4 substrate

## Classification
  Anatomical Therapeutic Chemical (ATC) classification > N NERVOUS SYSTEM > N06 PSYCHOANALEPTICS > N06A ANTIDEPRESSANTS > N06AX Other antidepressants > N06AX31 Zuranolone
  Therapeutic category of drugs in Japan > 1  Agents affecting nervous system and sensory organs > 11  Agents affecting central nervous system > 117  Psychotropics > 1179  Others
  Drug groups > Metabolizing enzyme substrate > DG01633  CYP3A/CYP3A4 substrate > DG02913  CYP3A4 substrate
  Target-based classification of drugs > Ion channels > Ligand-gated ion channels > GABA (ionotropic) > GABR
  New drug approvals in the USA [br08319.html] > New molecular entities and new therapeutic biological products
  New drug approvals in Japan [br08318.html] > Drugs with new active ingredients
  New drug approvals in the USA, Europe and Japan [br08328.html] > Approval dates by FDA, EMA and PMDA
  Drug metabolizing enzymes and transporters [br08309.html] > Drug metabolizing enzymes

## Comment
  Treatment of postpartum depression
  Therapeutic category: 1179
  ATC code: N06AX31
  Product: D11793<JP/US>

## Cross-references
  CAS: 1632051-40-1
  PubChem: 405226659
  ChEBI: 228302
